Sall1: innate immunity interactions
Curated in InnateDB. Organism: Mus musculus.

- Complex of 291 interactors (physical association; G3bp1 rna, Mug1 rna, Sepsecs rna, Kif24 rna, Rtn3 rna, Tmem210 rna, Bpifb5 rna, Bcas1 rna, Mamld1 rna, 4933411K16Rik rna, Mfge8 rna, Tead3 rna, Cope rna, P4htm rna, Dnttip1 rna, Rab11fip2 rna, Dnajc10 rna, Src rna, Fbxo28 rna, Fstl4 rna, Mrpl15 rna, Zc3h10 rna, Mob3b rna, Mt4 rna, Bdkrb1 rna, Hmox1 rna, 6030452D12Rik rna, Ubr3 rna, Ikbke rna, Ctnna1 rna, Dcaf7 rna, Kndc1 rna, Camk1g rna, Dcaf5 rna, Hira rna, Ranbp2 rna, Kpnb1 rna, Mink1 rna, BC025446 rna, 1700019G17Rik rna, Ddx17 rna, Taar9 rna, Pgf rna, Mapk8ip2 rna, Rps2 rna, Slc25a4 rna, Chid1 rna, Slc25a1 rna, Pycrl rna, Tmprss3 rna, Gm6460 rna, Draxin rna, Tnxb rna, Fus rna, Rangap1 rna, Stk17b rna, Gtpbp6 rna, Fgfr4 rna, Miox rna, 2310061C15Rik rna, Tnrc6c rna, Nlrc5 rna, Epn1 rna, Dlst rna, Neu1 rna, Asb13 rna, Rere rna, Luc7l2 rna, Srsf1 rna, Ccnc rna, Ebf4 rna, Chd4 rna, Mknk2 rna, Hadh rna, Scarf2 rna, 2310036O22Rik rna, Acsf2 rna, Cxcr4 rna, Ddi2 rna, Mtch2 rna, Zfp692 rna, Ifngr2 rna, March6 rna, Rundc3a rna, Snhg3 rna, Kpna2 rna, Sox15 rna, BC005537 rna, Hdac10 rna, Pcsk7 rna, Npm3 rna, Pfkl rna, Gabarap rna, Serpina10 rna, Ddx51 rna, Sdk2 rna, Csnk1g2 rna, Pi4ka rna, Rnf115 rna, Sumo3 rna, Gnpat rna, Masp2 rna, Tbrg4 rna, Vamp2 rna, Sdf2l1 rna, Alg9 rna, Cth rna, Parvg rna, Tssk5 rna, Sh3rf1 rna, Zranb2 rna, Sec24c rna, Recql5 rna, Psmd6 rna, Parl rna, Rsl24d1 rna, Rnf5 rna, Mdn1 rna, Rab4b rna, Rexo1 rna, Thumpd3 rna, Atp13a2 rna, Pou2af1 rna, Timm23 rna, Chd3 rna, Tmbim6 rna, Ifrd2 rna, Srsf5 rna, Gnas rna, Smg5 rna, Hnrnpab rna, Mal rna, Pex19 rna, Srpr rna, Rnf4 rna, Olfr1163 rna, Traf2 rna, Bap1 rna, Aspa rna, Shisa5 rna, Acaca rna, Ddx50 rna, Olfr684 rna, Rbx1 rna, Coq6 rna, Dtnb rna, Eif4g1 rna, Morc2a rna, Opn5 rna, Anapc2 rna, Lrrc33 rna, Rabggtb rna, Pdia6 rna, Tcf3 rna, Glt8d1 rna, Wdr61 rna, Inhbb rna, Adnp2 rna, Ilf3 rna, Ubp1 rna, Ranbp3 rna, R3hdm1 rna, Mcm7 rna, Xrn2 rna, Hiat1 rna, Mcm4 rna, Pa2g4 rna, P2rx4 rna, Dand5 rna, Slc29a1 rna, Elovl1 rna, Ccna2 rna, Rbm38 rna, Dtymk rna, Appbp2 rna, ORF61 rna, Mef2d rna, Mkrn1 rna, Tkt rna, Ddx49 rna, Dgkz rna, Amy1 rna, Nat10 rna, Ankzf1 rna, Cabin1 rna, Ptp4a2 rna, Lactb2 rna, Pml rna, Imp3 rna, Polr2d rna, Bst2 rna, Emd rna, 2010204K13Rik rna, D4Wsu53e rna, Lrrc71 rna, Rcl1 rna, Arhgap23 rna, Ahcy rna, Bhlhe40 rna, Cyb5r1 rna, Bag3 rna, Ivns1abp rna, Lphn1 rna, Ak2 rna, Spcs3 rna, Tug1 rna, Nedd8 rna, B4galt1 rna, Pitpnm2 rna, 2410001C21Rik rna, Actc1 rna, Rasal1 rna, Rnf123 rna, TDPOZ1 rna, 1300001I01Rik rna, Xrcc6bp1 rna, Rer1 rna, Cyb5b rna, Pcnp rna, Stmn1 rna, Nup62 rna, Gna11 rna, Ncapd2 rna, Dpp7 rna, Vipas39 rna, Arfgap1 rna, Cd72 rna, Mll2 rna, Klhdc2 rna, Mll3 rna, Rmnd1 rna, 2810008D09Rik rna, Wdr77 rna, Slc35c2 rna, Tlk2 rna, Pdcd6 rna, Irf3 rna, Rgl2 rna, Rrnad1 rna, Clk1 rna, BC005624 rna, Zcchc17 rna, Fermt3 rna, Dync1li1 rna, Ing4 rna, Ace rna, Mettl22 rna, Tef rna, Dnaja3 rna, Pafah1b3 rna, Pdcd11 rna, Atp2a1 rna, Sall1 rna, Ctsa rna, Atg4d rna, Rbm6 rna, Slc25a12 rna, Psmb7 rna, Dctn2 rna, Ino80 rna, Chtop rna, Fbxl3 rna, Bmi1 rna, Csnk1d rna, Arl1 rna, Clcn4-2 rna, Tuba3a rna, Oxct1 rna, Trim25 rna, Tbc1d23 rna, Pnp rna, Mbtd1 rna, Trim11 rna, Akt3 rna, Kif1c rna, Prpsap1 rna, Smap2 rna, Larp1 rna, Olfr456 rna, Supt4h1 rna, Spata2 rna, Uhrf1bp1l rna, Sae1 rna). rna immunoprecipitation, B cell, spleen, PMID 23553835